Organism: Homo sapiens

Ligands in cell-cell communication lists:
CER1 (Cerberus): listed by OmniPath ligrecextra; inhibition
DKK1 (Dickkopf-related protein 1): listed by OmniPath ligrecextra; inhibition; PMID 11448771, 17804805, 22807036
DKK2 (Dickkopf-related protein 2): listed by OmniPath ligrecextra; inhibition
DKK4 (Dickkopf-related protein 4): listed by OmniPath ligrecextra; inhibition
DRAXIN (Draxin): listed by OmniPath ligrecextra; inhibition
FRZB (Secreted frizzled-related protein 3): listed by OmniPath ligrecextra; inhibition
IGFBP4 (Insulin-like growth factor-binding protein 4): listed by OmniPath ligrecextra; inhibition
NOTUM (Palmitoleoyl-protein carboxylesterase NOTUM): listed by OmniPath ligrecextra; inhibition
PORCN (Protein-serine O-palmitoleoyltransferase porcupine): listed by OmniPath ligrecextra; stimulation
RSPO1 (R-spondin-1): listed by OmniPath ligrecextra; stimulation
RSPO2 (R-spondin-2): listed by OmniPath ligrecextra; stimulation
RSPO3 (R-spondin-3): listed by OmniPath ligrecextra; stimulation
RSPO4 (R-spondin-4): listed by OmniPath ligrecextra; stimulation
SERPINF1 (Pigment epithelium-derived factor): listed by OmniPath ligrecextra; inhibition
SFRP1 (Secreted frizzled-related protein 1): listed by OmniPath ligrecextra; inhibition; PMID 10347172
SFRP2 (Secreted frizzled-related protein 2): listed by OmniPath ligrecextra; inhibition
SFRP4 (Secreted frizzled-related protein 4): listed by OmniPath ligrecextra; inhibition
SFRP5 (Secreted frizzled-related protein 5): listed by OmniPath ligrecextra; inhibition
SOST (Sclerostin): listed by OmniPath ligrecextra; inhibition
SOSTDC1 (Sclerostin domain-containing protein 1): listed by OmniPath ligrecextra; inhibition
WIF1 (Wnt inhibitory factor 1): listed by OmniPath ligrecextra; inhibition

Receptor: WNT2
Protein name: Protein Wnt-2